Data on one enzyme class from the literature (BRENDA)
Reaction: a (2S,3R)-flavan-3-ol + 2 NADP+ = an anthocyanidin with a 3-hydroxy group + 2 NADPH + H+

Substrates and products:
- ANR is strictly pro-S stereospecific and the reaction mechanism involves two hydride transfers from two distinct NADPH molecules. ANR produces a 50:50 mixture of 2,3-cis and 2,3-trans flavan-3-ols, i.e. 2S,3S- and 2S,3R-flavan-3-ols; Vitis vinifera [Gargouri 2009a]
- hyperbolic and rapid-equilibrium ordered mechanism, with NADPH binding first. The most likely mechanism is sequential ordered Bi Uni Uni Bi, with NADPH binding first and NADP+ released last, and internal conversion of the first ternary complex, i.e. that associated with the first hydride transfer, is rate-limiting; Vitis vinifera [Gargouri 2009b]
- in the presence of excess NADP+, ANR acts as a flavan-3-ol C3-epimerase, but only with 2R-flavan-3-ols, not with 2S-flavan-3-ols produced by the enzyme in the forward reaction. C3-epimerization should be achieved by tautomerization between the two hydride transfers and this produces a quinone methide intermediate which serves as C4 target of the second hydride transfer, avoiding any stereospecific modification of carbon 3. The inversion of C2 stereochemistry required for reverse epimerization suggests that the 2S configuration induces an irreversible product dissociation; Vitis vinifera [Gargouri 2010]
- 2 cyanidin + 4 NADPH + 4 H+ -> (+)-epicatechin + (-)-catechin + 4 NADP+; Vitis vinifera [Gargouri 2009b]
- 2 cyanidin + 4 NADPH + 4 H+ -> (+)-epicatechin + (-)-catechin + 4 NADP+ (product: the relative concentration of catechin versus epicatechin remains nearly constant and is close to 1); Vitis vinifera [Gargouri 2009a]
- 2 cyanidin + 4 NADPH + 4 H+ => (+)-epicatechin + (-)-catechin + 4 NADP+ (product: at pH 7.5 and 30°C, the first hydride transfer to anthocyanidin is irreversible, and no intermediate is released during catalysis); Vitis vinifera [Gargouri 2010]
- 2 delphinidin + 4 NADPH + 4 H+ => (-)-gallocatechin + (+)-epigallocatechin + 4 NADP+; Vitis vinifera [Gargouri 2010]
- 2 pelargonidin + 4 NADPH + 4 H+ => (-)-afzelechin + (+)-epiafzelechin + 4 NADP+; Vitis vinifera [Gargouri 2010]
- cyanidin + 2 NADPH + 2 H+ -> epicatechin + 2 NADP+; Vitis vinifera [Pfeiffer 2006]
- delphinidin + 2 NADPH + 2 H+ -> epigallocatechin + 2 NADP+; Vitis vinifera [Pfeiffer 2006]
- pelargonidin + 2 NADPH + 2 H+ -> epiafzelechin + 2 NADP+; Vitis vinifera [Pfeiffer 2006]
- peonidin + 2 NADPH + 2 H+ -> (2S,3S)-3,5,7-trihydroxy-2-(4-hydroxy-3-methoxyphenyl)-2,3-dihydro-1-benzopyran-1-ium + 2 NADP+; Vitis vinifera [Pfeiffer 2006]
- petunidin + 2 NADPH + 2 H+ -> ? + 2 NADP+; Vitis vinifera [Pfeiffer 2006]

Cofactors:
- NADP+ (hyperbolic binding of NADPH and NADP+ to the free enzyme, with a single binding site each and with dissociation constants of 0.046 mM for NADPH and 0.083 for NADP+); Vitis vinifera [Gargouri 2009b]
- NADPH (hyperbolic binding of NADPH and NADP+ to the free enzyme, with a single binding site each and with dissociation constants of 0.046 mM for NADPH and 0.083 for NADP+); Vitis vinifera [Gargouri 2009b]

Inhibitors (-):
- sodium chloride (complete inhibition above 200 mM); Vitis vinifera [Gargouri 2009a]

KM:
- 0.0028 mM for cyanidin (pH 7.5, 30°C); Vitis vinifera [Gargouri 2009b]
- 0.111 mM for NADPH (pH 7.5, 30°C); Vitis vinifera [Gargouri 2009b]

Expression:
- down-regulated (trreatment with abscisic acid affects tannin content and is involved in the tannin biosynthesis pathway in grape skin by decreasing leucoanthocyanidin reductase and ANR activity and repressing the expression of related genes a few days after application); Vitis vinifera [Lacampagne 2010]

Source tissue:
- berry (a high amount of leucoanthocyanidin reductases LAR1 and LAR2 and of ANR is present at the pre-veraison stage, localized on the outer layer of the berry skin, the vascular bundle and the inner layer of the seed coat); Vitis vinifera [He 2009]
- berry (grape flowers have high levels of proanthocyanidins, and accumulation continues in skin and seeds from fruit set until the onset of ripening. ANR is expressed throughout early flower and berry development, with expression increasing after fertilization. During grape ripening, proanthocyanidin levels decrease in both skin and seeds, and expression of genes encoding ANR and LAR are no longer detected); Vitis vinifera [Bogs 2005]
- berry (mRNA accumulates at the early stage of berry development and decreases toward the ripening stage. Proanthocyanidins accumulate in the berry skins and seeds before veraison, especially during the early stages of development); Vitis vinifera [Fujita 2005]
- flower (grape flowers have high levels of proanthocyanidins. ANR is expressed throughout early flower and berry development); Vitis vinifera [Bogs 2005]
- fruit (grape skin); Vitis vinifera [Lacampagne 2010]
- leaf; Vitis vinifera [Pfeiffer 2006]
- leaf (ANR is expressed in expanding leaves); Vitis vinifera [Bogs 2005]
- seed (grape flowers have high levels of proanthocyanidins, and accumulation continues in skin and seeds from fruit set until the onset of ripening. ANR is expressed throughout early flower and berry development, with expression increasing after fertilization. During grape ripening, proanthocyanidin levels decrease in both skin and seeds, and expression of genes encoding ANR and LAR are no longer detected); Vitis vinifera [Bogs 2005]

Subunits:
- x * 43000, SDS-PAGE; Vitis vinifera [He 2009]

Molecular weight:
- 43000 Da (x * 43000, SDS-PAGE); Vitis vinifera [He 2009]

pH optimum:
- 5.5; Vitis vinifera [Pfeiffer 2006]
- 7.5 (assay at); Vitis vinifera [Gargouri 2009b]

Temperature optimum:
- 45 °C; Vitis vinifera [Pfeiffer 2006]

Crystal structure:
- to 2.2 A resolution. The active site is wide open with the side chains of the catalytic residues Tyr168 and Lys172 turned away from the nucleotide-binding site; Vitis vinifera [Gargouri 2009a]

Cloning:
- expression in Escherichia coli; Vitis vinifera [Gargouri 2009a, He 2009]
- expression in Saccharomyces cerevisiae; Vitis vinifera [Pfeiffer 2006]

Enzyme: EC 1.3.1.112: anthocyanidin reductase [(2S)-flavan-3-ol-forming].
Class: Oxidoreductases > Acting on the CH-CH group of donors > With NAD+ or NADP+ as acceptor
Synonyms: ANR, anthocyanidin reductase ((2S)-flavan-3-ol-forming)
MetaCyc pathways: 2,3-cis-flavanols biosynthesis; proanthocyanidins biosynthesis from flavanols
KEGG pathways: Biosynthesis of secondary metabolites; Flavonoid biosynthesis
Protein:
- Vitis vinifera [Bogs 2005, He 2009]
- ANR (Q5FB34); Vitis vinifera [Gargouri 2009a, Gargouri 2009b, Gargouri 2010, Lacampagne 2010]
- ANR (Q5FB34) (cv. Cabernet Sauvignon); Vitis vinifera [Fujita 2005]
- ANR (Q7PCC4); Vitis vinifera [Pfeiffer 2006]
Names used:
- ANR; Vitis vinifera [Bogs 2005, Gargouri 2010, Fujita 2005]
- anthocyanidin reductase ((2S)-flavan-3-ol-forming); Vitis vinifera [Fujita 2005]

References:
[Bogs 2005] Bogs, J.; Downey, M.O.; Harvey, J.S.; Ashton, A.R.; Tanner, G.J.; Robinson, S.P. Proanthocyanidin synthesis and expression of genes encoding leucoanthocyanidin reductase and anthocyanidin reductase in developing grape berries and grapevine leaves (2005), Plant Physiol., 139, 652-663.
[Pfeiffer 2006] Pfeiffer, J.; Kuehnel, C.; Brandt, J.; Duy, D.; Punyasiri, P.A.; Forkmann, G.; Fischer, T.C. Biosynthesis of flavan 3-ols by leucoanthocyanidin 4-reductases and anthocyanidin reductases in leaves of grape (Vitis vinifera L.), apple (Malus x domestica Borkh.) and other crops (2006), Plant Physiol. Biochem., 44, 323-334.
[Gargouri 2009a] Gargouri, M.; Manigand, C.; Mauge, C.; Granier, T.; Langlois dEstaintot, B.; Cala, O.; Pianet, I.; Bathany, K.; Chaudiere, J.; Gallois, B. Structure and epimerase activity of anthocyanidin reductase from Vitis vinifera (2009), Acta Crystallogr. Sect. D, 65, 989-1000.
[Gargouri 2009b] Gargouri, M.; Gallois, B.; Chaudiere, J. Binding-equilibrium and kinetic studies of anthocyanidin reductase from Vitis vinifera (2009), Arch. Biochem. Biophys., 491, 61-68.
[Gargouri 2010] Gargouri, M.; Chaudiere, J.; Manigand, C.; Mauge, C.; Bathany, K.; Schmitter, J.M.; Gallois, B. The epimerase activity of anthocyanidin reductase from Vitis vinifera and its regiospecific hydride transfers (2010), Biol. Chem., 391, 219-227.
[Lacampagne 2010] Lacampagne, S.; Gagne, S.; Geny, L. Involvement of abscisic acid in controlling the proanthocyanidin biosynthesis pathway in grape skin: new elements regarding the regulation of tannin composition and leucoanthocyanidin reductase (LAR) and anthocyanidin reductase (ANR) activities and expres (2010), J. Plant Growth Regul., 29, 81-90.
[Fujita 2005] Fujita, A.; Soma, N.; Goto-Yamamoto, N.; Shindo, H.; Kakuta, T.; Koizumi, T.; Hashizume, K. Anthocyanidin reductase gene expression and accumulation of flavan-3-ols in grape berry (2005), Am. J. Enol. Vitic., 56, 336-342.
[He 2009] He, F.; Fang, X.; Hu, M.; Pan, Q.; Shi, Y.; Duan, C. Preparation and biological application of antibodies against leucoanthocyanidin reductase and anthocyanidin reductase from grape berry (2009), Vitis, 48, 69-75.